vanadyl sulfate
Homo sapiens, Comparative Toxicogenomics Database, MeSH C034028

Vanadyl sulfate results in increased expression of mRNA:
- ALB, ANGPTL1, CACNG2, CCDC85B, CCL2, CLDN1, CLDN4, CPVL, CSNK1D, CTSG, CXCL1, CXCL3, CYP11A1, CYP3A7, DRP2, HBEGF, DUSP1, DUSP21, DUSP5, EDN1, ERRFI1, FGD6, FGFR2, FOS, GCNT2, HAL, HOXD9, HS3ST1, ICAM2, IFNE, IL1A, IL36G, ITPR3, JAM2, KDM4D, KLHL41, KRT36, KRT86, LIF, MCHR1, MMP25, PDCD6, PDE4DIP, PDK2, PDLIM3, PLA2G12B, PLA2G1B, PLAUR, PLEKHB1, POLR3G, PPEF2, PPP1R10, PRDM1, PTGS2, PTPRE, RARS2, RCE1, RGS2, RHOJ, RPL13, S1PR3, SERPINB2, SERPINI2, SIGLEC8, SIPA1L3, SLC13A3, SLC22A16, STAT3, STON1, STX6, TNFAIP3, TREX1, WARS2, ZKSCAN3 (PMID 16330358)
- HBEGF, MMP1 (PMID 18684396)
- CXCL8 (PMID 10521501)

Vanadyl sulfate results in decreased expression of mRNA:
- ACP3, ARNT, ARRDC3, ARRDC4, BCL6, BCOR, CALM1, CCNF, CINP, CIRBP, CRH, CYBB, DDX39B, DENR, FBXO5, FYB1, GALT, GPR137B, HNRNPA2B1, ICA1, ID3, KBTBD6, KCTD6, LHX9, LINS1, MAPK14, MYO3B, P2RY2, PAK6, PDXP, PML, PMS2P5, PTH, RARA, RCHY1, RIMS3, S100A6, SCARF2, SDCCAG8, SIX1, SIX2, SLC26A3, SMAD4, SOX2, STAU2, TAF6L, TBX1, TERF2, TIFA, TOR2A, TPM1, TPP2, XAF1, ZBTB1, ZBTB24, ZDHHC21, ZFP30, ZNF436, ZNF44, ZNF503, ZNF555, ZNF823 (PMID 16330358)

Vanadyl sulfate results in increased phosphorylation of protein:
- MAP2K1, MAP2K2, MAPK1, MAPK3, NFKBIA (PMID 11943669)
- ATF2, JUN (PMID 9728050)
- EGFR (PMID 10564177)

Vanadyl sulfate results in increased expression of protein:
- CCL5, CSF2, CXCL2, IL6, MMP1 (PMID 18684396)
- CXCL8 (PMID 10521501)

Vanadyl sulfate results in decreased expression of protein:
- BAX, BCL2, CASP1, CASP9, FASLG (PMID 30407648)

Vanadyl sulfate results in increased activity of protein:
- ELK1 (PMID 10564177)
- MRAS (PMID 11943669)

Vanadyl sulfate results in increased degradation of protein:
- NFKBIA, NFKBIB (PMID 10521501)

Vanadyl sulfate results in decreased cleavage of protein:
- CASP3 (PMID 30407648)

Vanadyl sulfate results in increased secretion of protein:
- CXCL8 (PMID 9728050)

Vanadyl sulfate results in decreased activity of protein:
- PTPN1 (PMID 10460753)

Interactions in context:
- CAT protein inhibits the reaction [vanadyl sulfate results in increased activity of RELA protein] (PMID 10873158)
- CAT protein inhibits the reaction [vanadyl sulfate results in increased degradation of NFKBIA protein] (PMID 10873158)
- NFKBIA protein mutant form inhibits the reaction [vanadyl sulfate results in increased expression of CXCL8 mRNA] (PMID 10521501)
- 2-(2-amino-3-methoxyphenyl)-4H-1-benzopyran-4-one inhibits the reaction [vanadyl sulfate results in increased activity of ELK1 protein] (PMID 10564177)
- 4-((3-bromophenyl)amino)-6,7-dimethoxyquinazoline inhibits the reaction [vanadyl sulfate results in increased phosphorylation of MAP2K1 protein] (PMID 10564177)
- MRAS mutant form inhibits the reaction [vanadyl sulfate results in increased phosphorylation of MAP2K1 protein] (PMID 11943669)
- vanadyl sulfate results in increased phosphorylation of and results in increased activity of MAP2K1 protein (PMID 10564177)
- 4-((3-bromophenyl)amino)-6,7-dimethoxyquinazoline inhibits the reaction [vanadyl sulfate results in increased phosphorylation of MAP2K2 protein] (PMID 10564177)
- MRAS mutant form inhibits the reaction [vanadyl sulfate results in increased phosphorylation of MAP2K2 protein] (PMID 11943669)
- vanadyl sulfate results in increased phosphorylation of and results in increased activity of MAP2K2 protein (PMID 10564177)
- 2-(2-amino-3-methoxyphenyl)-4H-1-benzopyran-4-one inhibits the reaction [vanadyl sulfate results in increased phosphorylation of MAPK1 protein] (PMID 10564177)
- MRAS mutant form inhibits the reaction [vanadyl sulfate results in increased phosphorylation of MAPK1 protein] (PMID 11943669)
- vanadyl sulfate results in increased phosphorylation of and results in increased activity of MAPK1 protein (PMID 10564177, 9728050)
- 2-(2-amino-3-methoxyphenyl)-4H-1-benzopyran-4-one inhibits the reaction [vanadyl sulfate results in increased phosphorylation of MAPK3 protein] (PMID 10564177)
- MRAS mutant form inhibits the reaction [vanadyl sulfate results in increased phosphorylation of MAPK3 protein] (PMID 11943669)
- vanadyl sulfate results in increased phosphorylation of and results in increased activity of MAPK3 protein (PMID 10564177)
- 4-((3-bromophenyl)amino)-6,7-dimethoxyquinazoline inhibits the reaction [vanadyl sulfate results in increased activity of MRAS protein] (PMID 11943669)
- MRAS mutant form inhibits the reaction [vanadyl sulfate results in increased activity of and affects the localization of [RELA protein binds to NFKB1 protein]] (PMID 11943669)
- MRAS mutant form inhibits the reaction [vanadyl sulfate results in increased degradation of NFKBIA protein] (PMID 11943669)
- vanadyl sulfate results in increased activity of and affects the localization of [RELA protein binds to NFKB1 protein] (PMID 11943669)
- 4-((3-bromophenyl)amino)-6,7-dimethoxyquinazoline inhibits the reaction [vanadyl sulfate results in increased degradation of NFKBIA protein] (PMID 11943669)
- NFKBIA protein mutant form inhibits the reaction [vanadyl sulfate affects the localization of RELA protein] (PMID 10521501)
- SB 203580 inhibits the reaction [vanadyl sulfate results in increased activity of RELA protein] (PMID 10873158)
- vanadyl sulfate affects the localization of and results in increased activity of RELA protein (PMID 10521501)
- vanadyl sulfate results in increased localization of and results in increased activity of RELA protein (PMID 10873158)

Effects on cell and tissue processes:
- vanadyl sulfate results in increased positive regulation of apoptotic process, in A549 Cells (PMID 30407648)
- vanadyl sulfate results in increased positive regulation of reactive oxygen species biosynthetic process, in A549 Cells (PMID 30407648)
